Organism: Bos taurus
Type: enzyme
General function: Involved in actin binding
Specific function: F-actin cross-linking protein which is thought to anchor actin to a variety of intracellular structures. This is a bundling protein (By similarity).

## Associated metabolites
Calcium

Protein: Alpha-actinin-3 (gene ACTN3, UniProt Q0III9, BMDBP02739)